Organism: Arabidopsis thaliana
Source: PlantGSEA

Genes (11):
- AFH1 (formin homology 1)
- AT1G59910 (Actin-binding FH2 (formin homology 2) family protein)
- AT2G43800 (Actin-binding FH2 (formin homology 2) family protein)
- AT3G05470 (Actin-binding FH2 (formin homology 2) family protein)
- AT3G07540 (Actin-binding FH2 (formin homology 2) family protein)
- AT5G48360 (Actin-binding FH2 (formin homology 2) family protein)
- FH3 (formin 3)
- FH4 (formin homologue 4)
- Fh5 (formin homology5)
- FH6 (formin homolog 6)
- FH8 (formin 8)

Gene set: FH2_PROTEINS_CLASS_I_FORMIN_FAMILY
FH2 proteins ,Class I formin family
Collection: other
